Organism: Shigella dysenteriae serotype 1 (strain Sd197)

Sub-pathway: L-glutamate and succinate from L-arginine
Step 1 of 5: Arginine N-succinyltransferase, gene astA (SDY_1530), UniProt Q32G89, EC 2.3.1.109
  succinyl-CoA + L-arginine = N(2)-succinyl-L-arginine + CoA + H(+) [RHEA:15185]
  Evidence for the pathway: by sequence model
Step 2 of 5: N-succinylarginine dihydrolase, gene astB (SDY_1532), UniProt Q32G87, EC 3.5.3.23
  N(2)-succinyl-L-arginine + 2 H2O + 2 H(+) = N(2)-succinyl-L-ornithine + 2 NH4(+) + CO2 [RHEA:19533]
  Function: Catalyzes the hydrolysis of N(2)-succinylarginine into N(2)-succinylornithine, ammonia and CO(2).
  Evidence for the pathway: by sequence model
Step 4 of 5: N-succinylglutamate 5-semialdehyde dehydrogenase, gene astD (SDY_1531), UniProt Q32G88, EC 1.2.1.71
  N-succinyl-L-glutamate 5-semialdehyde + NAD(+) + H2O = N-succinyl-L-glutamate + NADH + 2 H(+) [RHEA:10812]
  Function: Catalyzes the NAD-dependent reduction of succinylglutamate semialdehyde into succinylglutamate.
  Evidence for the pathway: by sequence model
Step 5 of 5: Succinylglutamate desuccinylase, gene astE (SDY_1533), UniProt Q32G86, EC 3.5.1.96
  N-succinyl-L-glutamate + H2O = L-glutamate + succinate [RHEA:15169]
  Cofactors: Zn(2+)
  Evidence for the pathway: by sequence model

Pathway: L-arginine degradation via AST pathway (amino-acid degradation) in Shigella dysenteriae serotype 1 (strain Sd197).
